Causal activity model. Organism: Saccharomyces cerevisiae S288C.

1. activity of YJR107C-A [GO_REF:0000015]
   occurs in: cellular_component [GO_REF:0000015]
   part of: cellular response to osmotic stress [PMID 26554900]

Gene products: YJR107C-A

Model: enabled by YJR107C-A Scer